Virtual Cell model, repository dglgit/vcell-vcmls: Construct 3_Cycle3_dgl

cloned from 'Construct 3_Cycle 2' owned by user Aryanshah16
cloned from 'pLex_GFP Construct' owned by user Pillow123
cloned from 'pRMA_GFP construct 1 v1.1' owned by user seriously
cloned from 'pRMA_GFP construct' owned by user Pillow123

Compartments: Cell; Enviroment

Species
- PFAS_Outside [Enviroment]: initial 0
- PFAS_Inside [Cell]: initial 0
- GFP [Cell]: initial 0
- pLex_Operon [Cell]: initial 0.47444
- GFP_mRNA [Cell]: initial 0
- GFP_mRNA_degr [Cell]: initial 0
- GFP_degr [Cell]: initial 0
- Synt_Tran_Gene [Cell]: initial 0.47444
- Syn_Tran_mRNA [Cell]: initial 0
- Syn_Tran_mRNA_degr [Cell]: initial 0
- Syn_Tran [Cell]: initial 0
- Syn_Tran_degr [Cell]: initial 0
- Synt_PFAS_cplx [Cell]: initial 0
- pLex_GFP_Gene_cplx [Cell]: initial 0

Reactions
1. PFAS_DiffusionAndMessenger: PFAS_Outside [Enviroment] <=> PFAS_Inside [Cell]
   rate = ((Kf * PFAS_Outside) - (Kr * PFAS_Inside))
   with Kf = 0.001 s-1, Kr = 0.001 s-1
   in Enviroment
2. PFAS_Bind_Syntran: PFAS_Inside [Cell] + Syn_Tran [Cell] <=> Synt_PFAS_cplx [Cell]
   rate = (((Kf * PFAS_Inside) * Syn_Tran) - (Kr * Synt_PFAS_cplx))
   with Kf = 1 s-1.uM-1, Kr = 71.95 s-1
   in Cell
3. make GFP_mRNA: pLex_GFP_Gene_cplx [Cell] <=> GFP_mRNA [Cell] + pLex_GFP_Gene_cplx [Cell]
   rate = ((Kf * pLex_GFP_Gene_cplx) - ((Kr * GFP_mRNA) * pLex_GFP_Gene_cplx))
   with Kf = 0.0182149 s-1, Kr = 0 s-1.uM-1
   in Cell
4. Degr_GFP_mRNA: GFP_mRNA [Cell] <=> GFP_mRNA_degr [Cell]
   rate = ((Kf * GFP_mRNA) - (Kr * GFP_mRNA_degr))
   with Kf = 0.000385 s-1, Kr = 0 s-1
   in Cell
5. Make_SF_GFP: GFP_mRNA [Cell] => GFP [Cell] + GFP_mRNA [Cell]
   rate = ((Kf * GFP_mRNA) - ((Kr * GFP) * GFP_mRNA))
   with Kf = 0.0416 s-1, Kr = 0 s-1.uM-1
   in Cell
6. SF_GFP_degr: GFP [Cell] <=> GFP_degr [Cell]
   rate = ((Kf * GFP) - (Kr * GFP_degr))
   with Kf = 1.83e-05 s-1, Kr = 0 s-1
   in Cell
7. Production: Synt_Tran_Gene [Cell] <=> Syn_Tran_mRNA [Cell] + Synt_Tran_Gene [Cell]
   rate = ((Kf * Synt_Tran_Gene) - ((Kr * Syn_Tran_mRNA) * Synt_Tran_Gene))
   with Kf = 0.0076365 s-1, Kr = 0 s-1.uM-1
   in Cell
8. mRNA_Degr: Syn_Tran_mRNA [Cell] <=> Syn_Tran_mRNA_degr [Cell]
   rate = ((Kf * Syn_Tran_mRNA) - (Kr * Syn_Tran_mRNA_degr))
   with Kf = 0.000385 s-1, Kr = 0 s-1
   in Cell
9. SynTRan_Production: Syn_Tran_mRNA [Cell] <=> Syn_Tran [Cell] + Syn_Tran_mRNA [Cell]
   rate = ((Kf * Syn_Tran_mRNA) - ((Kr * Syn_Tran) * Syn_Tran_mRNA))
   with Kf = 0.00155709 s-1, Kr = 0 s-1.uM-1
   in Cell
10. Syntran_Degr: Syn_Tran [Cell] <=> Syn_Tran_degr [Cell]
   rate = ((Kf * Syn_Tran) - (Kr * Syn_Tran_degr))
   with Kf = 9.62704e-06 s-1, Kr = 0 s-1
   in Cell
11. Syntran_bind_pLex: Synt_PFAS_cplx [Cell] + pLex_Operon [Cell] <=> pLex_GFP_Gene_cplx [Cell]
   rate = (((Kf * Synt_PFAS_cplx) * pLex_Operon) - (Kr * pLex_GFP_Gene_cplx))
   with Kf = 4 s-1.uM-1, Kr = 1 s-1
   in Cell
12. leak: pLex_Operon [Cell] <=> GFP_mRNA [Cell] + pLex_Operon [Cell]
   rate = ((Kf * pLex_Operon) - ((Kr * GFP_mRNA) * pLex_Operon))
   with Kf = 0.000455373 s-1, Kr = 0 s-1.uM-1
   in Cell
13. degrade_synt_pfas_cplx: Synt_PFAS_cplx [Cell] <=> Syn_Tran_degr [Cell] + PFAS_Inside [Cell]
   rate = ((Kf * Synt_PFAS_cplx) - ((Kr * Syn_Tran_degr) * PFAS_Inside))
   with Kf = 9.62704e-06 s-1, Kr = 0 s-1.uM-1
   in Cell